Pathway: lipoprotein biosynthesis (diacylglyceryl transfer)
Organism: Paraburkholderia phymatum (strain DSM 17167 / CIP 108236 / LMG 21445 / STM815) (Burkholderia phymatum)

Class: Protein modification

Member: Phosphatidylglycerol--prolipoprotein diacylglyceryl transferase, gene lgt (Bphy_2219), UniProt B2JES9, EC 2.5.1.145
  L-cysteinyl-[prolipoprotein] + a 1,2-diacyl-sn-glycero-3-phospho-(1'-sn-glycerol) = an S-1,2-diacyl-sn-glyceryl-L-cysteinyl-[prolipoprotein] + sn-glycerol 1-phosphate + H(+) [RHEA:56712]
  Location: Cell inner membrane; Multi-pass membrane protein
  Evidence for the pathway: by sequence model
